Organism: Homo sapiens
Source: scConnect, family

Members (4):
- OPRD1, OPRK1, OPRL1, OPRM1

Category: Opioid receptors